Caption: Network pathway visualization analysis. Higher size of the nodes reflects higher level of relevance for each pathway.
Paper: In Vivo Targeted Metabolomic Profiling of Prostanit, a Novel Anti-PAD NO-Donating Alprostadil-Based Drug. Ksenia M. Shestakova, et al. Molecules. 2020 Dec;25(24):5896. PMC7764275, F6
Pathway figure: In Vivo Targeted Metabolomic Profiling of Prostanit, a Novel Anti-PAD NO-Donating Alprostadil-Based Drug
